CUP9 regulon
Saccharomyces cerevisiae S288c, YEASTRACT+

Systematic name: YPL177C
Product: Cup9p
Targets: 1157 genes: 169 with DNA binding evidence, 1019 with expression evidence, 31 with both
Sign: positive means that the factor raises the gene's expression

Chip-on-chip (direct evidence; Harbison 2004, PMID 15343339). Strain S288c. Condition: YPD medium; mid-log phase. Genes bound (21):
CTP1, SOR2, HXT15, SED1, YAP6, APT2, YDR442W, DSF1, UTR2, SAD1, YFR006W, RPI1, SGA1, YIR020C, AIM25, HXT16, SOR1, PTR2, RPL7B, ECM13, YBL029W

Chip-on-chip (direct evidence; Lee 2002, PMID 12399584). Strain S288c. Condition: YPD medium; mid-log phase. Genes bound (80):
TYR1, ERV15, CTP1, PMP1, SOR2, HXT15, SFA1, ATG9, POL3, RPL31A, MBP1, BSC1, YDL026W, YDR042C, AIM7, RAD55, YAP6, APT2, ECM11, VPS3, DLD3, YEF1, SAD1, HNM1, ERG26,
YGR026W, SPR3, TWF1, PMT6, YHB1, SOL4, SLH1, RPS20, YSC83, LAM1, RPI1, YIL100W, YIR020C, SOP4, YJR015W, FIP1, AIM25, YJR157W, HXT16, YKL162C-A, PRI2, MRT4, SRP40, DNM1, CTS1,
NUP2, YLR416C, SEC59, SOK2, NAT4, YMR135W-A, MRPL24, PCL1, DOM34, HXT11, SPO21, HMS1, RSB1, GAC1, ODC2, YOR314W, CMR3, CDC24, YBL044W, PET9, PFF1, SNR190, HXT12, SNR128, SNR37,
SNR44, SNR57, SNR59, SNR67, SNR71

ChIP-exo (direct evidence; Rossi 2021, PMID 33692541). Strain BY4741. Condition: YPD medium, 25.C. Genes bound (93):
YAL064W, TEF2, GIT1, SOR2, HXT15, SSB1, YDL129W, GAL3, SNQ2, ENA5, NRG1, RAD55, SED1, YHP1, PPN1, UTR2, ARB1, PHM8, RPS8B, YER158C, ZNF1, GAT1, SAD1, YFR006W, TDH3,
ARN1, EFM1, MYO1, YHR210C, IMA3, PRM5, RGI2, VHR1, GAT4, HXT9, ANB1, YJR146W, BAT2, DAN4, HXT16, SOR1, YKL097C, YKR041W, UTH1, PTR2, CCW12, HOG1, STT4, PHO84, YML122C,
NTE1, HUG1, SOK2, GID8, ICY1, YMR316C-A, YNL146W, MFA2, HXT17, MAN2, HXT11, TRM13, HMS1, EXO1, RGS2, ATG40, PDR5, ENV9, SRL1, FAA1, FRT1, MYO2, ALD4, YPR064W, ROX1,
TEF1, GCV3, PTA1, SSA1, EFB1, KTD1, DFP2, RPS8A, YBL044W, ECM13, FUI1, YBL029C-A, YHR022C-A, YHR212W-A, YIR018C-A, AMK1, YOR032W-A, AAP1

lacZ - wt vs TF mutant (indirect evidence; Bernard 2001, PMID 11489133). Strain S288c. Condition: amino acid induction. Genes negatively regulated (2):
PTR2, BAP2

RT-PCR - wt vs TF mutant (indirect evidence; Wiles 2006, PMID 17005992). Strain S288c. Condition: allantoin SC medium (with uracil and leucin). Genes negatively regulated (2):
PTR2, OPT2

RT-PCR - wt vs TF mutant (indirect evidence; Cai 2007, PMID 17693598). Strain W303. Condition: wt versus cup9DELTA  MP media. Genes positively regulated (1):
DAL5

RT-PCR - wt vs TF mutant (indirect evidence; Cai 2007, PMID 17693598). Strain W303. Condition: wt versus cup9DELTA MP media. Genes negatively regulated (1):
PTR2

Northern blot - wt vs TF mutant (indirect evidence; Xia 2008, PMID 18708352). Strain S288c. Condition: SD medium; mid-log phase. Genes negatively regulated (1):
PTR2

Microarray analysis - wt vs TF mutant (indirect evidence; Reimand 2010, PMID 20385592). Strain S288c. Condition: YPD medium; mid-log phase. Genes negatively regulated (2):
YML094C-A, ABP140

Microarray analysis - wt vs TF mutant (indirect evidence; Reimand 2010, PMID 20385592). Strain S288c. Condition: YPD medium; mid-log phase. Genes positively regulated (1):
YAL042C-A

Western blot - wt vs TF mutant (indirect evidence; Laskar 2015, PMID 25384977). Strain S288c. Condition: wt and cells with overexpression of Myc-tagged Cup9. Cup9 was induced by adding galactose to a final concentration of 2%. Genes negatively regulated (1):
SIR2

RT-PCR - wt vs TF mutant (indirect evidence; Laskar 2015, PMID 25384977). Strain S288c. Condition: wt and cells with overexpression of Myc-tagged Cup9. Cup9 was induced by adding galactose to a final concentration of 2%. The overnight culture grown in galactose medium was used as a secondary inoculum in galactose-containing medium and was grown for an additional 5 h (until the mid-log phase) before the isolation of RNA. Genes positively regulated (1):
YFR057W

Western blot - wt vs TF mutant (indirect evidence; Hamada 2019, PMID 31159660). Strain YKH002. Condition: Control medium. Genes negatively regulated (1):
PTR2

Northern blot - wt vs TF overexpression (indirect evidence; Byrd 1998, PMID 9427760). Strain S288c. Condition: SD medium. Genes negatively regulated (1):
PTR2

Microarray analysis - WT vs TF Deletion (indirect evidence; Reimand 2010, PMID 20385592). Strain BY4741; S288C; R1158. Condition: Standard YPD conditions Dataset ewxtracted from The Longhorn Array Database (LAD). Transcription factor gene deletion. Genes positively regulated (539):
YAL064W-B, PHO3, TEF2, AGP2, ADH5, TOS1, SSE2, GDT1, PGI1, YBR197C, YBR220C, PDB1, PCS60, VVS1, ALG7, SSH1, HMLALPHA1, VAC17, LEU2, NFS1, ILV6, PGK1, YCR013C, YCR023C, MATALPHA1,
YCR041W, RRT12, ARE1, THR4, YIH1, SOL2, PAT1, ABP1, RDS1, ADY3, SSB1, PAR32, GLT1, COP1, BPL1, VCX1, TSC13, RPL4B, ENA5, ENA2, MAK21, IPT1, SED1, GIS1, TMS1,
TMN2, SWF1, CCW22, HOM2, SSY1, YDR187C, CCT6, NUP42, MSC2, HEM1, LYS4, EXG2, AKR1, DPL1, SUR2, GIC2, YDR338C, HXT6, HXT3, ATO3, EFT2, CIN10, NPL3, THI74, YDR442W,
ITR1, SAM2, CAB1, YDR541C, PCM1, GLY1, GDA1, SPF1, URA3, YND1, GCD11, CHO1, SAH1, HOM3, FCY2, ARG56, GET2, ILV1, TMN3, AVT6, RSP5, FTR1, OXA1, PDA1, YFL067W,
YFL063W, TUB2, YFR018C, RET2, COS12, GUS1, DOC1, ADE57, VRG4, YGL199C, MF(ALPHA)2, GUP1, HNM1, SDS23, VIR1, SCW11, STT3, ERG4, PMA1, RPN14, CAX4, ORM1, MEP1, ASN2, VSB1,
CBF2, CYS4, CHO2, RNR4, TYS1, CRH1, ZPR1, GPI1, ENO1, YGR259C, TNA1, SCW4, BGL2, ZUO1, GUT1, RIM101, YHL026C, YHL017W, DUR3, LAG1, SPO13, DED81, THR1, VMA16, RPN1,
ERC1, YHR033W, NCP1, SSZ1, TRM5, DMA1, EPT1, SPS100, CHS7, DSE2, KEL1, ENO2, GND1, GPI16, PTH1, ERG9, AIM46, FLO5, YHR213W, YHR214W, YHR214W-A, IMD2, YHR219W, CSS1, SUC2,
GUT2, RRD1, AXL2, TAO3, KGD1, SIM1, POR2, ICE2, AVT7, YIL067C, RNR3, SYG1, MET30, BCY1, SSM4, YKE4, YIA6, YIR016W, LYS1, ACO2, ELO1, HSP150, CIS3, URA2, RPE1,
YJL118W, GSH1, PHS1, RNR2, YJL017W, AVT1, SAG1, TDH2, YJR015W, YJR020W, MIR1, ABM1, TDA4, STE24, ATP2, YJR124C, MNS1, PMT4, YJR146W, HMS2, DAN4, SDS22, STE3, YKL177W, ZRT3,
PIR1, PIR3, YKL147C, AVT3, TGL1, PRR1, MBR1, TEF4, VMA5, FBA1, NUP120, PTM1, IXR1, LAC1, AUR1, YKR012C, PRY2, UTH1, NAP1, YSR3, MSA2, GEX2, YLL067C, YLL066C, FRA1,
POM33, DPS1, PSR1, AAT2, ADE16, YLR030W, SMF3, AFB1, YLR041W, PDC1, YLR046C, FRE8, RPS0B, ERG3, SHM2, FRS1, PER33, EMP70, GAA1, ALT1, CHA4, CCW12, YPS3, PDC5, ACS2,
YLR159W, SKG3, TUB4, THI7, RCK2, YEF3, YSH1, YLR278C, YLR279W, CTS1, EXG1, YLR302C, MET17, ACO1, JIP3, MID2, YLR339C, RPP0, TAL1, ILV5, ROM2, ELO3, YLR374C, STP3, SEC61,
YLR379W, STE23, CCW14, SFP1, IMD3, ECM30, MRPL4, ECM7, GAB1, YRF1-4, ERG13, PGA3, PHO84, ATR1, VAN1, CTK3, ALO1, TUB1, CMP2, IMD4, SUR7, USA1, NSE5, OST6, UBX2,
PLB2, ANY1, HXT2, SEC59, ERG5, NAM7, ISF1, ADH3, VBA1, PGM2, ASC1, ASI1, ADE17, RIM11, EAR1, RGM1, TOM40, PFK2, GAS3, FMP42, BCH1, PET111, RSN1, ADH2, SCW10,
GAS1, ELP6, YMR317W, ERR3, YNL337W, EGT2, KRE1, VNX1, MCK1, TOS6, MON2, MID1, CAF40, SEC21, YNL285W, WSC2, PRM1, MET2, BOR1, LYP1, YIF1, NRD1, SLA2, YTP1, ELA1,
ALG9, SSB2, WHI3, YNL190W, TDA7, INN1, ESBP6, DMA2, YNL115C, AVT4, MKT1, EOS1, MLF3, SUN4, YNL058C, YNL057W, POR1, MSG5, SFB2, YNL033W, YNL019C, PHO91, ALG12, COQ2, YNR042W,
MVD1, AGA1, LYS9, HOL1, DSE4, HPF1, ARG8, SMF1, WSC3, ADH1, YOL075C, CRT10, PRS5, ARG1, SPE2, GAL11, GAS5, TAT2, TOS7, PLB3, ALG6, SLG1, TIR4, AUS1, RTS1,
ROD1, CYT1, MSA1, ALG8, NRT1, TGL5, LPX1, OST3, YVC1, ECM3, LAS17, FYV12, THI72, DED1, HER1, HES1, ENV9, SRL1, YOR248W, VPH1, YOR302W, CPA1, SLY41, FAA1, PMT3,
FRT1, SCD5, MIP1, ALA1, PYK2, MEK1, AMF1, RDR1, FRE3, FIT2, FRE5, FDH1, FEX1, ERR1, ERR2, FEX2, MDL2, FUM1, CLN2, YPL247C, RBD2, FAS2, FLC1, MF(ALPHA)1, MRN1,
CUP9, SVS1, PXA1, KES1, UME1, GIP3, HOS3, GPI2, TIM50, CAM1, PMA2, SVL3, PHO85, ERG10, NCR1, CMR3, TIF6, YME1, SMK1, TKL1, CTR1, MEP3, PIN3, KRE6, PTA1,
ERV46, CDC24, CLN3, CDC19, PMT2, FUN26, CCR4, TPD3, CYS3, MDM10, YAR062W, YAR064W, YAR068W, YAR075W, YBL100C, BNA4, YBL083C, ALG3, HEK2, PET9, MNN2, CDS1, RPL4A, TIP1, TAT1,
YBR075W, TOK1, SCP160, PRY1, LAS21, TDH1, IRC8, SNX4, LYS20, YGR109W-A, LYS21, GIP2, YAL069W, YIL082W

Microarray analysis - WT vs TF Deletion (indirect evidence; Reimand 2010, PMID 20385592). Strain BY4741; S288C; R1158. Condition: Standard YPD conditions Dataset ewxtracted from The Longhorn Array Database (LAD). Transcription factor gene deletion. Genes negatively regulated (471):
YBR090C, TIM12, CMD1, CNS1, YSY6, ARL1, POP7, SEC66, RPS6B, YBR190W, AIM4, ERV15, GPX2, DUT1, SRB6, RIB5, MIC12, MRPL37, MRPL27, KRR1, FYV5, PBN1, GRX1, CWH36, MRPL32,
RVS161, RBP95, YCR018C-A, RIM1, AHC2, HMRA1, YCR097W-A, NHP2, RPL35A, RPL41A, ENT1, RPL35B, RDI1, RPL41B, ATG20, SRP14, RPP1A, RPL31A, UBC9, RPS29B, USO1, YDL050C, MRP10, YRB1, YDR034C-A,
EMC10, AIM7, RPS13, PAA1, RRP8, SSS1, RRP1, GRX3, MRX14, RUB1, GIR2, TAF10, CSN9, CAB5, CPP2, HTB1, HTA1, RKM4, GLO2, PHM6, RTT103, TIM11, SKP1, FCF1, YDR340W,
CNL1, ESF1, MOR1, FRQ1, ATP17, LSM6, YDR396W, NCB2, HPT1, RRP17, TIF35, RPS17B, RPS18A, GUK1, MFA1, RPL27B, RPL37B, SMT3, NOP16, SBH2, SRB4, CHZ1, MXR1, CAJ1, ISD11,
RSM18, LSM4, RPL23B, RPS26B, LSM5, ADK2, RPL22B, STE2, BUD27, SMX2, GNA1, LOC1, YPI1, MIC19, RPL29, ANK1, EMC4, COX13, RPS26A, RPL28, YGL102C, SPC105, MMS2, MPC1, RPB9,
AGA2, RPL24A, RPL30, LEU1, TFG2, VMA7, THG1, RPS25A, POP6, RPL26B, ACB1, SPT4, YGR064W, RPL11B, RPS23A, YGR122C-A, RPL24B, TIM13, CIR1, TRX2, RSM27, RTT102, PXR1, RPL14B, TIM10,
RPL27A, RPS27B, CUP1-1, CUP1-2, PAN5, NOP10, LRP1, LSM12, WSS1, SPL2, RPL42B, RPC10, YHR145C, MRPL6, BAT1, RPL40A, TPM2, RRT14, RPS24B, RPL34B, EMC5, FAF1, SNL1, BAR1, URM1,
DJP1, RPS22A, BUD19, GON7, ATG27, QCR8, RPA34, RPB4, RPS21B, ALB1, PAM16, YJR023C, RPA12, STE18, YJR087W, RPL43B, SOD1, TIM8, URA1, STE6, YKT6, EBP2, MRPL38, YKL169C, ELF1,
RPS27A, SRP102, RPC25, LTV1, MRP8, MRPL31, CMC1, SRP21, OAC1, VPH2, UTP11, YKL069W, YNK1, YKL066W, YKL063C, MDM35, CSE4, NFU1, YKL033W-A, MAK11, MRT4, CAP1, SFT1, RPL14A, MRP17,
MET14, NTR2, RPS21A, HBS1, RPL40B, COF1, COX17, NSE1, IRC25, SDO1, SNF7, COX12, TRX1, FCF2, RPL22A, BUD28, SND2, SPC3, FYV7, YLR125W, RMP1, SMD3, RPS31, UPS2, APS1,
RPL37A, YLR198C, YKE2, QRI5, RSA3, TOP3, SSP120, VPS63, YPT6, TMA7, RPS28B, SMD2, RPS30A, SEC72, YHC1, HRI1, RPL38, RPS25B, YLR334C, GAS2, RPL26A, DIC1, YLR349W, GRX8, RPS29A,
COX8, RPL31B, URA4, RPN13, TSR2, LSM3, COX14, YML108W, GIM5, UTP14, ATP18, CFF1, BET5, SPC2, RCF1, RPS18B, RPS17A, MRPL39, AIM34, BUD22, UBC7, TAP42, IMP2, YMR046W-A, TVP18,
ABF2, SDD2, MED11, ERG29, CIN4, YMR158C-A, MRPS17, MRPL24, YMR193C-A, RPL36A, MRPL44, RPS10B, TRI1, RNT1, RPL20A, YMR245W, GFD1, COX7, TIF11, SAP30, RRN9, MRPL33, JNM1, KRI1, MRPS18,
RPS19B, YNL266W, ATX1, GIS2, SUI1, YNL228W, IES2, MRX7, KAR1, YNL184C, RPS3, RPL42A, IGO1, CUZ1, YNL150W, PGA2, LSM7, YNL146W, CPT1, YNL114C, NOP15, YNL089C, SWS2, IMP4, TOM7,
SNI445, GPI15, HHF2, EFM6, DOM34, MRPL50, MPP6, RSM19, CSS3, DCP1, PSF3, NOP8, RIB4, RPL25, MDH2, RPS19A, ZEO1, TPT1, TRM10, ATP19, SDH5, MIM1, UTP23, TSR3, HSP10,
SFM1, TOM6, BUD21, VPS21, RPS30B, TOA1, SLK19, RPB10, YOR225W, ISU2, RPL33B, TMA16, NAT5, CDC31, HNT3, RBL2, MOD5, CAF20, YOR277C, PLP2, YOR282W, YOR283W, RDL1, RDL2, RRP36,
RPS10A, RRS1, BIL1, RRG7, YOR309C, RPL20B, SNC2, SNX3, RPS12, ATP15, RPL36B, YAR1, YPL238C, CHP1, NIP7, RTC6, CTI6, CBC2, DAP1, NOP53, POC4, RPL33A, YPL142C, SPC29, RPS6A,
YPL071C, CWC27, ARL3, YPL044C, NOP4, MET31, EGD1, MRPS16, RET3, YPR002C-A, DSS4, ATP20, RPL43A, YPR044C, YPR050C, MAK3, ARO7, FCY1, NOT5, LTP1, SNT309, YAL045C, POP5, MAK16, YBL107W-A,
MIX23, RPL32, MRP21, RPL23A, IAI11, SEC17, YBL028C, RPL19B, LSM2, POP8, HTA2, NTH2, RER2, HHF1, HHT1, YBR053C, YBR062C, RPL19A, LOG1, AAP1, YLR434C
